Possible Homo sapiens genes, matched automatically to the figure's text: TNF, IL18, IL6, IL1B, TNFSF11, BTF3P11, TNFRSF11B, TNFRSF11A

Caption: Schematic representation of how the HIV virus infects and activates lymphocytes that increase the production of different inflammatory cytokines (IL-6, TNF-α, IFN-γ). These cytokines, in turn, stimulate the maturation of the osteoclast, the cell responsible for bone resorption through the RANK/RANKL/OPG pathway. The source of RANKL is different cells, such as lymphocytes or osteoblasts, in response to inflammatory cytokines. HIV: Human Immunodeficiency Virus; RANK: Receptor activator of nuclear factor κ B; RANKL: Receptor activator of nuclear factor κ B-Ligand; OPG: Osteoprotegerin.
Paper: An Abnormal Inflammatory Pattern Associated with Long-Term Non-Progression of HIV Infection Impacts Negatively on Bone Quality. Jade Soldado-Folgado, et al. J Clin Med. 2022 May;11(10):2927. PMC9147546, F1
Pathway figure: An Abnormal Inflammatory Pattern Associated with Long-Term Non-Progression of HIV Infection Impacts Negatively on Bone Quality
